2d-ML.ode (SBML model, repository matthiaskoenig/sbmlutils)

XPP model
This model was converted from XPP ode format to SBML using sbmlutils-0.1.5a6.
# Modified Morris-Lecar model # modified from ml_salka.ode
dV/dt = (i_dc-gna*minf(V)*(V-Vna)-gk*w*(V-VK)-gl*(V-Vl))/c dw/dt = phi_w*(winf(V)-w)/tauw(V) param c=2
# HERE IS EVERYTHING YOU NEED TO KNOW ABOUT THE STIMULuS
# DC OFFSET # this is controlled by i_dc param i_dc=0
## noise not included here. ## To add it, uncomment lines below by removing one "#" per line, and add "i_noise" to line 3 (dv/dt=...) above ## NOISE ## This is modeled as an Ornstein-Uhlenbeck process, gives new noise on each trial ## Here is the Wiener variable #wiener nz ## With scale=0 you get no noise ## effects of changing dt are automatically controlled for in XPP ## However, variance of i_noise also depends on tau_inoise (variance = sigma^2*tau/2) ## Therefore, if you want to keep the same variance, you must manually change sigma_inoise if you change tau_inoise #di_noise/dt=-1/tau_inoise*(i_noise-i_avg)+sigma*nz #param sigma=0, tau_inoise=5, i_avg=0
## frozen noise can be repeated on multiple trials by saving i_noise to a .tab file and playing it back ## see xpp documentation about tables
# HERE IS EVERYTHING YOU NEED TO KNOW ABOUT INTRINSIC CURRENTS # Initial conditions V(0)=-70 w(0)=0.000025 #z(0)=0 # if you want to make sure initial conditions are at steady state # run trial with no stim, then select "initial conditions/last" from main menu... this will start you at the conditions at the end of your previous trial
# FAST INWARD CURRENT (INa or activation variable) # This is assumed to activate instantaneously with changes in voltage # voltage-dependent activation curve is described by m minf(V)=.5*(1+tanh((V-beta_m)/gamma_m)) # maximal conductance and reversal potential param beta_m=-1.2, gamma_m=18 param gna=20, vna=50
# DELAYED RECTIFIER CURRENT (IKdr or recovery variable) # this current activates more slowly than INa, but is still faster than Isub or Iadapt (not included here) # In this code, activation of IKdr is controlled by w (equivalent to y in 3D model) winf(V)=.5*(1+tanh((V-beta_w)/gamma_w)) tauw(V)=1/cosh((V-beta_w)/(2*gamma_w)) # in the 2D model, varying beta_w shifts the w activation curve (w=y here) and can convert the neuron between class 1, 2, and 3 param beta_w=-10, gamma_w=10 # maximal conductance and reversal potential param gk=20, vk=-100, phi_w=0.15
# LEAK CURRENT (Il) # just a passive leak conductance param gl=2, vl=-70
## ISub is not included in 2D model ## SLOW SUBTHRESHOLD INWARD OR OUTWARD CURRENT (Isub) #zinf(V)=.5*(1+tanh((V-beta_z)/gamma_z)) #tauz(V)=1/cosh((V-beta_z)/(2*gamma_z)) #param beta_z=-21, gamma_z=15 ## parameters below are for outward current #param gsub=7, Vsub=-100, phi_z=0.15 ## for inward current, change to gsub=3, Vsub=50, phi_z=0.5 ## these parameters for Isub correspond to those used in Figure 4 of the paper
# slow adaptation is not included in this 3D model.
# following parameters control duration of simulation and axes of default plot @ total=100000,dt=.1,xlo=-100,xhi=60,ylo=-.125,yhi=.6,xp=v,yp=w @ meth=euler @ MAXSTOR=1000000
done
This file has been produced by sbmlutils.
Copyright © 2017 Matthias Koenig
Redistribution and use of any part of this model, with or without modification, are permitted provided that the following conditions are met:
Redistributions of this SBML file must retain the above copyright notice, this list of conditions and the following disclaimer.
Redistributions in a different form must reproduce the above copyright notice, this list of conditions and the following disclaimer in the documentation and/or other materials provided with the distribution.


Rules and equations
- d(v)/dt = (i_dc - gna * minf(v, beta_m, gamma_m) * (v - vna) - gk * w * (v - vk) - gl * (v - vl)) / c
- d(w)/dt = phi_w * (winf(v, beta_w, gamma_w) - w) / tauw(v, beta_w, gamma_w)
- t = time

Functions
- max(x, y) = {x if x > y; otherwise y}
- min(x, y) = {x if x < y; otherwise y}
- heav(x) = {0 if x < 0; 0.5 if x = 0; 1 if x > 0; otherwise 0}
- mod(x, y) = {x - y * ceiling(x / y) if x < 0 xor y < 0; otherwise x - y * floor(x / y)}
- minf(v, beta_m, gamma_m) = 0.5 * (1 + tanh((v - beta_m) / gamma_m))
- winf(v, beta_w, gamma_w) = 0.5 * (1 + tanh((v - beta_w) / gamma_w))
- tauw(v, beta_w, gamma_w) = 1 / cosh((v - beta_w) / (2 * gamma_w))

Parameters
c (c = 2) = 2; i_dc (i_dc = 0) = 0; v (v = -70) = -70; w (w = 0.000025) = 2.5e-05; beta_m (beta_m = -1.2) = -1.2; gamma_m (gamma_m = 18) = 18; gna (gna = 20) = 20; vna (vna = 50) = 50; beta_w (beta_w = -10) = -10; gamma_w (gamma_w = 10) = 10; gk (gk = 20) = 20; vk (vk = -100) = -100
phi_w (phi_w = 0.15) = 0.15; gl (gl = 2) = 2; vl (vl = -70) = -70